a cis-delta7-3-oxo-C26:1-[acp] (cpd28464) in ModelSEED biochemistry

formula C40H72N3O10PR2S, charge 0; SMILES *[NH2+][C@@H](COP(=O)([O-])OCC(C)(C)[C@@H](O)C(=O)NCCC(=O)NCCSC(=O)CC(=O)CCC/C=C\CCCCCCCCCCCCCCCCCC)C(*)=O

Synonyms: a (7Z)-3-oxohexacos-7-enoyl-[acp]; cis-delta7-3-oxo-cerotoyl-ACPs

MetaCyc cis-delta7-3-oxo-cerotoyl-ACPs

Formed in:
- Malonyl-acyl-carrierprotein- + a cis-delta5-C24:1-[acp] <=> CO2 + Holo-ACP-Synthases + a cis-delta7-3-oxo-C26:1-[acp] (rxn26619, EC 2.3.1.41)
- Malonyl-acyl-carrierprotein- + a cis-delta5-C24:1-[acp] <=> CO2 + ACP + a cis-delta7-3-oxo-C26:1-[acp] (rxn46076)
Consumed in:
- NADPH + H+ + a cis-delta7-3-oxo-C26:1-[acp] <=> NADP + a cis-delta7-3-hydroxyC26:1-[acp] (rxn26635, EC 1.1.1.100)